Cdc42: innate immunity interactions
Curated in InnateDB. Organism: Mus musculus.

- Map3k1 physically interacts with Cdc42 (physical interaction). gst pull down, fibroblast, kidney, PMID 9305638
- Map3k4 physically interacts with Cdc42 (physical interaction). gst pull down, fibroblast, kidney, PMID 9305638
- Sfpi1 physically interacts with Cdc42 (physical interaction). electrophoretic mobility shift assay, PMID 15533720